Rnls (MGI:MGI:1915045)
Organism: Mus musculus
Type: Gene Ontology causal activity model

Annotated activities:
- Rnls acts causally upstream of or within heart contraction [mutant phenotype: PMID 21178975]
- Rnls acts causally upstream of or within cardiac left ventricle morphogenesis (results in morphogenesis of heart left ventricle) [mutant phenotype: PMID 21178975]
- Rnls acts causally upstream of or within norepinephrine metabolic process [mutant phenotype: PMID 21178975]
- Rnls acts causally upstream of or within phosphate ion homeostasis [mutant phenotype: PMID 23863468]
- Rnls acts causally upstream of or within response to norepinephrine [mutant phenotype: PMID 21178975]
- Rnls acts causally upstream of or within epinephrine metabolic process [mutant phenotype: PMID 21178975]
- Rnls acts causally upstream of or within regulation of systemic arterial blood pressure [mutant phenotype: PMID 21178975]
- Rnls acts causally upstream of or within dopamine metabolic process [mutant phenotype: PMID 21178975]
- Rnls has oxidoreductase activity [direct assay: PMID 21178975]